Regulated entity: RC3H2
Type: protein
Organism: Homo sapiens
Identifier: Q9HBD1
Protein name: Roquin-2

Curated causal relations that act on it:
Ub:E2 (complex: E2 conjugating enzyme, Ubiquitin) up-regulates the activity of RC3H2 by ubiquitination.
  Evidence (PMID 34199813; Homo sapiens): The ubiquitination process is mediated sequentially by three classes of enzymes consisting of a Ub-activating enzyme E1, a Ub-conjugating enzyme E2, and a Ub ligase E3. Ub is first activated by E1 in an adenosine 5′-triphosphate (ATP)-dependent manner t

CCR4-NOT complex (complex: CNOT1, CNOT3, CNOT4, CNOT9, CNOT6L, TNKS1BP1, CNOT10, CNOT2, CNOT8, CNOT7, CNOT11, CNOT6) represses the expression of RC3H2 by post transcriptional regulation.
  Evidence (PMID 31320642; Homo sapiens): In addition to its role in bulk mRNA decay, CCR4-NOT can also catalyze the deadenylation or promote translational repression of specific mRNA targets to which it is recruited by RNA binding proteins, such as Nanos, Roquin and Puf/Pumilio proteins